Organism: Saccharolobus islandicus (strain M.16.27) (Sulfolobus islandicus)

Sub-pathway: GMP from XMP (L-Gln route)
Step 1 of 1: GMP synthase [glutamine-hydrolyzing] subunit B, gene guaAB (M1627_2214), UniProt C3N0R9, EC 6.3.5.2
  XMP + L-glutamine + ATP + H2O = GMP + L-glutamate + AMP + diphosphate + 2 H(+) [RHEA:11680]
  Function: Catalyzes the synthesis of GMP from XMP.
  Evidence for the pathway: by sequence model

Pathway: GMP biosynthesis (purine metabolism) in Saccharolobus islandicus (strain M.16.27) (Sulfolobus islandicus).
